pentachlorobenzene
Homo sapiens, Comparative Toxicogenomics Database, MeSH C003060

Pentachlorobenzene results in decreased expression of protein:
- COMT, CYP11A1 (PMID 24365113)
- IL6 (PMID 15319175)

Pentachlorobenzene results in increased expression of protein:
- CYP1A1 (PMID 24365113)

Interactions in context:
- pentachlorobenzene binds to and results in increased activity of AHR protein (PMID 15515957)
- CYP2E1 protein results in increased metabolism of pentachlorobenzene (PMID 7747284)
- CYP2E1 protein results in increased oxidation of pentachlorobenzene (PMID 7747284)
- CYP3A4 protein results in increased oxidation of pentachlorobenzene (PMID 7747284)
